Major signaling pathways of IPC- and Ipost-mediated protection against cardiac cell death
Diabetic Inhibition of Preconditioning- and Postconditioning-Mediated Myocardial Protection against Ischemia/Reperfusion Injury. Xia Yin, et al. Exp Diabetes Res. 2012;2012:198048. PMC3148591, Figure 2

Major signaling pathways of IPC- and Ipost-mediated protection against cardiac cell death. Myocardial protection of IPC and Ipost were proposed to be mediated by stimulation of the prosurvival signaling pathway—PI3K/Akt pathway to inhibit the GSK-3β activation either via PI3K pathway or JAK2/STAT3 pathway. Diabetes (DM) can inhibit the activation of STAT3 or Akt to consequently activate GSK-3β that in turn induces mitochondrial cell death that is the critical cellular event for ischemia/reperfusion-induced myocardial infarction.

Possible Homo sapiens genes, matched automatically to the figure's text: JAK2, PDK1, STAT3
